PpGpp biosynthesis in Yersinia pestis (strain Pestoides F)

Class: Purine metabolism

Sub-pathway: ppGpp from GTP
Step 2 of 2: Guanosine-5'-triphosphate,3'-diphosphate pyrophosphatase, gene gppA (YPDSF_3488), UniProt A4TRC9, EC 3.6.1.40
  guanosine 3'-diphosphate 5'-triphosphate + H2O = guanosine 3',5'-bis(diphosphate) + phosphate + H(+) [RHEA:13073]
  Function: Catalyzes the conversion of pppGpp to ppGpp. Guanosine pentaphosphate (pppGpp) is a cytoplasmic signaling molecule which together with ppGpp controls the 'stringent response', an adaptive process that allows bacteria to respond to amino acid starvation, resulting in the coordinated regulation of numerous cellular activities.
  Evidence for the pathway: by sequence model
